# peptidoglycan pentaglycine glycine transferase (the fourth and fifth glycine)
KEGG ortholog K11695
Symbol: femB
EC: 2.3.2.18

Reactions catalysed
* 2 Glycyl-tRNA(Gly) + Undecaprenyl-diphospho-N-acetylmuramoyl-(N-acetylglucosamine)-L-alanyl-D-isoglutaminyl-L-lysyl-(glycyl)3-D-alanyl-D-alanine <=> 2 tRNA(Gly) + Undecaprenyl-diphospho-N-acetylmuramoyl-(N-acetylglucosamine)-L-alanyl-D-isoglutaminyl-L-lysyl-(glycyl)5-D-alanyl-D-alanine (R08778)

Pathways
* Peptidoglycan biosynthesis (map00550)
* Metabolic pathways (map01100)

Functional classification
* KEGG Orthology (KO) > Brite Hierarchies > Protein families: metabolism > Peptidoglycan biosynthesis and degradation proteins
* Enzymes > 2. Transferases > 2.3  Acyltransferases > 2.3.2  Aminoacyltransferases > 2.3.2.18  N-acetylmuramoyl-L-alanyl-D-glutamyl-L-lysyl-(N6-triglycine)-D-alanyl-D-alanine-diphosphoundecaprenyl-N-acetylglucosamine:glycine glycyltransferase
* Peptidoglycan biosynthesis and degradation proteins > Precursor biosynthesis > Amino acid ligase

Cross-references
* COG: COG2348

References
* Schneider T et al. In vitro assembly of a complete, pentaglycine interpeptide bridge containing cell wall precursor (lipid II-Gly5) of Staphylococcus aureus. Mol Microbiol 53:675-85 (2004) doi:10.1111/j.1365-2958.2004.04149.x
